Maize Flavonoid Biosynthesis, Regulation, and Human Health Relevance: A Review
Maize Flavonoid Biosynthesis, Regulation, and Human Health Relevance: A Review. Héctor A. Peniche-Pavía, et al. Molecules. 2022 Aug;27(16):5166. PMC9413827, F2

Early genes in the flavonoid pathway. The flavonoid pathway begins with the transformation of phenylalanine to coumaroyl-CoA. The last steps end with the intravacuolar accumulation of acylated anthocyanins. The genes responsible for supplying the coumaroyl-CoA into the flavonoid pathway are phenylalanine ammonium lyase (ZmPAL, EC 4.3.1.24), cinnamic acid 4-hydroxylase (ZmC4H, EC 1.14.14.91), and 4-coumarate CoA ligase (Zm4CL, bm5, EC 6.2.1.12). The flavonoid genes are divided into early biosynthetic genes (EBGs) and late biosynthetic genes (LBGs). EBGs comprise four genes: chalcone synthase (ZmCHS, c2, EC 2.3.1.74), chalcone isomerase (ZmCHI, chi1, EC 5.5.1.6), flavonoid 3-dioxygenase (ZmF3H, fht1, EC 1.14.11.9), and flavonoid 3′-monooxygenase (ZmF3′H, pr1, EC 1.14.14.82). References: [,].

Candidate Homo sapiens genes, from OCR of the figure and alias matching: C2
